Pathway: urea degradation
Organism: Cupriavidus metallidurans (strain ATCC 43123 / DSM 2839 / NBRC 102507 / CH34) (Ralstonia metallidurans)

Class: Nitrogen metabolism

Sub-pathway: CO(2) and NH(3) from urea (urease route)
Step 1 of 1: Urease subunit gamma, gene ureA (Rmet_0958), UniProt Q1LPT2, EC 3.5.1.5
  urea + 2 H2O + H(+) = hydrogencarbonate + 2 NH4(+) [RHEA:20557]
  Location: Cytoplasm
  Evidence for the pathway: by sequence model
Step 1 of 1: Urease subunit beta, gene ureB (Rmet_0960), UniProt Q1LPT0, EC 3.5.1.5
  urea + 2 H2O + H(+) = hydrogencarbonate + 2 NH4(+) [RHEA:20557]
  Location: Cytoplasm
  Evidence for the pathway: by sequence model
